SLC7A10: pathway-derived functional interactions
Reactome functional interaction network. Organism: Homo sapiens.

SLC7A10 is functionally linked, without direction, to [same complex, shared input] BSG.
SLC7A10 is functionally linked, without direction, to [same complex] SLC3A2.